Pathway figure: Synergistic effect of N3a with HSPs and mTOR inhibitors in lymphoma cells: Summary of the therapeutic scheme followed in our study, with major findings highlighted in bold
Paper: Interruption of p53-MDM2 Interaction by Nutlin-3a in Human Lymphoma Cell Models Initiates a Cell-Dependent Global Effect on Transcriptome and Proteome Level. Konstantina Psatha, et al. Cancers (Basel). 2023 Aug;15(15). PMC10417430, F8
Possible Homo sapiens genes, matched automatically to the figure's text: MTOR, MDM2, SAMD9L

Caption: Synergistic effect of N3a with HSPs and mTOR inhibitors in lymphoma cells: Summary of the therapeutic scheme followed in our study, with major findings highlighted in bold. Color-coded arrows represent regulation (red: up-, green: down-). The signaling pathways in which PI3K, mTOR, MDM2, p53, and Hsp90 are participating, are in a continue balance of inter- and intra-activation and deactivation towards cellular homeostasis and fitness. Every imbalance in their regulation supports lymphomagenesis, therefore are targets of promising therapeutic strategies. In the present study we use synergistically four inhibitors of these proteins, namely LY294002, Rapa, N3a, 17-AGG, respectively, aiming to suppress lymphoma cell growth
